# Long-chain-fatty-acyl ethyl ester
KEGG compound C04202

Properties:
Formula: C3H5O2R

Reactions:
Long-chain-fatty-acyl ethyl ester + H2O <=> Long-chain fatty acid + Ethanol (R02682, EC 3.1.1.67)

Comment:
Generic compound in reaction hierarchy

Cross-references:
PubChem: 6875
